Canonical and non-canonical TGFB signalling pathways
Role of the TGF-β cytokine and its gene polymorphisms in asthma etiopathogenesis. Jacek Plichta, et al. Front Allergy. 2025;6(NA). PMC11821632, F1

Canonical and non-canonical TGF-β signalling pathways. TGF-β is secreted in a latent, inactive form and activated in an integrin-dependent manner. Active TGF-β binds to TGF-β type II receptors (TGFBRII), which are transmembrane receptors with serine/threonine kinase activity. TGF-β-TβRII interactions lead to the recruitment and phosphorylation of TGF-β type I receptors (TGFBRI). In the canonical signalling pathway, upon activation, TβRIs phosphorylate SMAD2 and SMAD3, which then assemble into heterodimers and trimers with SMAD4. Complete SMAD protein complexes translocate to the nucleus, interact with transcription factors and influence the expression of TGF-β target genes. SMAD7 inhibits TGFBRII, acting as a regulatory factor in the signalling pathway. In the non-canonical signalling pathway, phosphorylated TGFBRII instead activates one of several alternative pathways, including the ERK, JNK, p38 and PI3K-Akt pathways. P, phosphorylation; TF, transcription factor; EMT, epithelial to mesenchymal transition

Automatic matches of the figure's words to Homo sapiens gene names (unchecked): SMAD2, SMAD4, TGFBR1, MAP3K7, SMAD3, TRAF6, TRAF4, SMAD7, TF, MTOR
